LARGE2: pathway-derived functional interactions
Reactome functional interaction network. Organism: Homo sapiens.

LARGE2 is functionally linked, without direction, to [same complex] B4GAT1.